Acylhydrolase (DSEL, UniProt O49523)

Organism: Arabidopsis thaliana
EC: 3.1.1.23

Function:
Acylhydrolase is an enzyme in the cytosol that catalyzes a reaction in the triacylglycerol degradation pathway whereby a 1-monoglyceride is converted into glycerol.

Reactions catalysed:
1-Monoacylglycerol + Water => Glycerol + Hydrogen Ion + Fatty Acid
MG2(16:0/0:0/0:0) + Water => FA3 + Hydrogen Ion + Glycerol
MG(18:1(9Z)/0:0/0:0) + Water => Oleic acid + Hydrogen Ion + Glycerol
MG(18:1(11Z)/0:0/0:0) + Water => cis-Vaccenic acid + Hydrogen Ion + Glycerol
MG(16:0/0:0/0:0) + Water => Palmitic acid + Hydrogen Ion + Glycerol
MG(18:2(9Z,12Z)/0:0/0:0) + Water => Linoleic acid + Hydrogen Ion + Glycerol
MG(18:3(6Z,9Z,12Z)/0:0/0:0) + Water => γ-Linolenic acid + Hydrogen Ion + Glycerol
MG(18:3(9Z,12Z,15Z)/0:0/0:0) + Water => α-Linolenic acid + Hydrogen Ion + Glycerol
MG(20:0/0:0/0:0) + Water => Arachidic acid + Hydrogen Ion + Glycerol
MG(20:1(11Z)/0:0/0:0) + Water => 11Z-Eicosenoic acid + Hydrogen Ion + Glycerol
MG(20:1(13Z)/0:0/0:0) + Water => Paullinic acid + Hydrogen Ion + Glycerol
MG(22:0/0:0/0:0) + Water => Behenic acid + Hydrogen Ion + Glycerol
MG(18:0/0:0/0:0) + Water => Stearic acid + Hydrogen Ion + Glycerol
MG(22:1(13Z)/0:0/0:0) + Water => Erucic acid + Hydrogen Ion + Glycerol